Organism: Listeria monocytogenes serotype 1/2a (strain 10403S)

Sub-pathway: pyruvate from D-glyceraldehyde 3-phosphate
Step 4 of 5: Enolase, gene eno (LMRG_01793), UniProt A0A0H3GN27, EC 4.2.1.11
  (2R)-2-phosphoglycerate = phosphoenolpyruvate + H2O [RHEA:10164]
  Cofactors: Mg(2+)
  Location: Cell surface. Secreted, cell wall. Cytoplasm. Secreted
  Function: Catalyzes the reversible conversion of 2-phosphoglycerate (2-PG) into phosphoenolpyruvate (PEP). It is essential for the degradation of carbohydrates via glycolysis.
  Evidence for the pathway: by sequence model

Pathway: glycolysis (carbohydrate degradation) in Listeria monocytogenes serotype 1/2a (strain 10403S).
